MNXR169497: aspartate/glutamate leucyltransferase

Reaction: N-terminal L-leucyl-L-glutamyl-[protein] + tRNA(Leu) = N-terminal L-glutamyl-[protein] + L-Leucyl-tRNA(Leu)
Not balanced or not checked.
EC numbers: 2.3.2.29 (aspartate/glutamate leucyltransferase)

The same reaction in each source database:
- Rhea 50412: N-terminal L-glutamyl-[protein] + L-leucyl-tRNA(Leu) = N-terminal L-leucyl-L-glutamyl-[protein] + tRNA(Leu) + H(+)
